Organism: Haemophilus influenzae (strain PittEE)

Sub-pathway: pyridoxal 5'-phosphate from pyridoxal
Step 1 of 1: Pyridoxal kinase PdxY, gene pdxY (CGSHiEE_00970), UniProt A5UA83, EC 2.7.1.35
  pyridoxal + ATP = pyridoxal 5'-phosphate + ADP + H(+) [RHEA:10224]
  Cofactors: Mg(2+)
  Evidence for the pathway: by sequence model

Pathway: pyridoxal 5'-phosphate salvage (cofactor metabolism) in Haemophilus influenzae (strain PittEE).
